Vmn1r195 (MGI:MGI:2159692)
Organism: Mus musculus
Type: Gene Ontology causal activity model

Annotated activities:
- Vmn1r195 acts causally upstream of or within response to pheromone [sequence similarity: PMID 11802169]
- Vmn1r195 has pheromone binding [sequence similarity: PMID 11802169]
- Vmn1r195 has pheromone receptor activity [sequence similarity: PMID 11802169]
Other statements:
- Vmn1r195 (located in plasma membrane) [sequence similarity: PMID 11802169]